One subsystem of Curated model of A. baumannii ATCC 19606 (BioModels MODEL2406250008), a genome-scale metabolic model of Acinetobacter baumannii ATCC 19606 = CIP 70.34 = JCM 6841: 1 reaction and 24 genes.

reaction | equation | compartment | EC | gene rule | PMID
oxidation of octadecanoic acid | Octadecanoic acid + 9 CoA + 8 FAD + 8 NAD+ + ATP → 9 Acetyl-CoA + 8 FADH2 + 8 NADH + AMP + Diphosphate | cytoplasm | 6.2.1.3, 1.3.99.-, 1.3.99.3, 1.3.99.13, 4.2.1.17, 1.1.1.35, 2.3.1.16, 2.3.1.9, 1.3.99.7 | PROKKA_00477 and (PROKKA_03590 or PROKKA_02492 or PROKKA_00821) and PROKKA_02218 and (PROKKA_03336 or PROKKA_00914) and (PROKKA_02348 or PROKKA_01590 or PROKKA_03335) and (PROKKA_00996 or PROKKA_00568 or PROKKA_03338 or PROKKA_03672 or PROKKA_03728 or PROKKA_03089 or PROKKA_01638 or PROKKA_02023 or PROKKA_03742 or PROKKA_03721 or PROKKA_03671 or PROKKA_00204 or PROKKA_00821 or PROKKA_00997) and PROKKA_00822 | -

Genes: PROKKA_00477, PROKKA_03590, PROKKA_02492, PROKKA_00821, PROKKA_02218, PROKKA_03336, PROKKA_00914, PROKKA_02348, PROKKA_01590, PROKKA_03335, PROKKA_00996, PROKKA_00568, PROKKA_03338, PROKKA_03672, PROKKA_03728, PROKKA_03089, PROKKA_01638, PROKKA_02023, PROKKA_03742, PROKKA_03721, PROKKA_03671, PROKKA_00204, PROKKA_00997, PROKKA_00822

Subsystem: Fatty acid metabolism (octadecanoic acid